RHEA:85703: indole-3-acetamide = (indol-3-yl)acetonitrile + H2O

Participants:
- indole-3-acetamide: CHEBI:16031; formula C10H10N2O, charge 0; SMILES NC(=O)Cc1c[nH]c2ccccc12
- (indol-3-yl)acetonitrile [indole-3-acetonitrile]: CHEBI:17566; formula C10H8N2, charge 0; SMILES N#CCc1c[nH]c2ccccc12
- H2O [water]: CHEBI:15377; formula H2O, charge 0; SMILES O
Reaction SMILES (left to right): NC(=O)CC1=CNC2=CC=CC=C12>>N#CCC1=CN/C2=C\C=C/C=C\12.[H]O[H]
Status: approved, chemically balanced.
Cross-references: MetaCyc RXN-7567
Specific form of: an amide = a nitrile + H2O (RHEA:85699)

Literature: PMID:11607511
